Regulon: IME1 regulon (part 2 of 4)
Species: Saccharomyces cerevisiae S288c
Database: YEASTRACT+
Systematic name: YJR094C
Product: transcription factor IME1
Targets: 5264 genes: 14 with DNA binding evidence, 5263 with expression evidence, 13 with both
Sign: positive means that the factor raises the gene's expression

YFL065C, YFL064C, COS4, SNO3, AGP3, TUB2, SMC1, MSH4, DEG1, DCV1, YFR012W-A, IGD1, PES4, ULI1, ECO1, KEG1, CNN1, IRC7, COS12, YGL262W, YPS5, VEL1, ZRT1, HXK2, HFM1,
RMR1, ZIP2, DOC1, HAP2, SKI8, MCM6, IME4, MND1, SAE2, BUD13, SOH1, MET13, VPS73, YGL081W, MNP1, PUS2, PYC1, DUO1, OLE1, YGL039W, YGL034C, HOP2, AGA2, PGD1, ERG4,
PMA1, PEX31, MCY1, EAT1, YGR016W, YGR035C, CAX4, SCM4, YGR050C, VHT1, DBF2, TEL2, CLB1, FHN1, TPO2, RSR1, CYS4, YCH1, SER2, AMA1, SMI1, YHB1, MES1, SCW4, PXR1,
BIO2, MAL13, YRF1-3, YHL049C, COS8, YHL037C, ECM29, YHL026C, RIM4, SPO11, TCD1, SPO13, ARG4, MAS2, NEL1, FSH1, PAN5, SAE3, AHT1, GEP4, COX23, EPT1, ANS1, YHS7, FUR1,
DSE2, SKG6, SPO12, SPO16, REC104, FMO1, ROF1, SSP1, PTH1, SMN1, YHR214W, PHO12, IMD2, YHR218W, YIL177C, CSS1, YIL165C, NIT1, SUC2, AIM20, PAN6, NDC80, TPM2, CSM2, RRT14,
RHO3, YIL102C, YIL089W, SER33, SPO22, HOP1, APQ12, ULP2, IRR1, TIR3, PRI1, DSN1, FLO11, DAL1, YIR042C, YJL225C, HXT9, YJL218W, NUC1, ELO1, SWE1, KRE9, RFA3, CIS3, INO1,
ALB1, YJL118W, GZF3, IME2, GSM1, MEF2, AVT1, POL31, RBH2, CPR7, HUL4, CYC1, LIA1, IME1, ECM27, PXP2, MET5, PMT4, YJR154W, HXT16, COS5, COS9, TRP3, MCD4, SDH1,
RMA1, OAC1, RAD27, SLD2, DHR2, SFK1, PRI2, MMO1, AIM26, IXR1, MAE1, PUT3, YKR005C, MRPL13, PRY2, SPC34, YKR041W, UTH1, YKR075C, DAD2, PXL1, YLL067C, YLL066C, JLP1, YCT1,
YLL054C, YLL053C, AQY2, RNP1, RRT7, COX19, YEH1, RTT109, YEH2, SDO1, UBR2, YLR036C, MLO50, FCF2, FRS1, GAL2, RAX2, ALT1, SUL2, GIS3, KIN2, CDC45, CCW12, YLR112W, HOG1,
CFT2, USB1, RRN5, SPE4, PCD1, ACS2, RNH203, YLR161W, SAM1, TOS4, MMR1, HCR1, HMX1, PNP1, TUB4, CDC123, TOP3, YLR236C, YEF3, RED1, PIG1, MCM5, MET17, SPH1, CDC3,
NKP2, TAD3, EST2, REC102, JIP3, MID2, FKS1, GRX8, ELO3, VID22, CTF3, ATP10, CST9, SEI1, ATG23, DIF1, CAR2, MRPL4, GMC2, HMG2, NBP1, YLR462W, YLR464W, YRF1-4, YRF1-5,
YML133C, COS3, ERG13, TUB3, PHO84, ATR1, CAC2, TUB1, BET5, OGG1, SML1, IMD4, SUR7, RRN11, RAD52, UNG1, UBX2, CDC5, AIM34, HXT2, UBC7, ARG80, CSM3, FAR3, FET3,
ARG7, KAR5, UBX4, PDS5, SRT1, ILV2, SPC24, SAS2, REC114, FDO1, LDO45, LDO16, SWP1, MME1, MMT1, ICY1, CLN1, HFA1, ERG12, GAS3, RNH1, FAA4, GTO3, YMR265C, FCP1,
GPI12, RIT1, LCB1, DYN3, SCW10, FKS3, GAS1, ADH6, COS1, SNO2, EGT2, VNX1, ABH1, DAL82, RFA2, STB1, YPT11, TOS6, CLA4, PCL1, BSC4, YIF1, POL2, ADE12, PPN2,
RAP1, MRX7, MER1, SPS18, SLZ1, DUG3, KAR1, SWT21, CUZ1, GIM3, INN1, AAH1, DBP2, CYB5, INP52, POL1, AVT4, YNL095C, PMS1, EOS1, RNH201, SUN4, YNL058C, COX5A, YNL033W,
HHF2, YNL019C, SPO1, NRM1, PHO91, YNR014W, SMM1, MVD1, YNR048W, BIO3, FRE4, YNR061C, DSE4, COS10, ENB1, HXT11, HPF1, ZPS1, PFK27, MED7, YOL131W, YGK3, MCH4, YOL118C, SKM1,
INO4, NDJ1, IZH4, WRS1, TRM10, MDM20, RTG1, MET22, ARG1, YOL036W, SIL1, GAS5, YOL029C, YAP7, TOS7, ESC8, HTZ1, CSI2, YSP3, YOR008C-A, TIR4, AUS1, HST3, BUB3, EXO1,
CKA2, CYT1, CDC21, RTS2, BUD21, CRC1, LEU9, TRS33, ORT1, PNO1, MRPL23, YRM1, MPC54, GAC1, MRM1, HIS3, DED1, ODC2, ISU2, SRL1, DSE3, HUA2, RDL2, YOR292C, BIL1,
RRG7, NOP58, DGK1, SPS4, SFG1, MRS2, ALA1, TEA1, YOR338W, YOR342C, YOR343C, MNE1, MEK1, FIT3, YRF1-7, SAM3, KAR9, ACM1, DIP5, YAH1, HUT1, CIN2, ALG5, CBP3, LEA1,
PUS1, IPL1, RKM1, YIG1, CSM4, ETL1, DDC1, NAB3, GUP2, RTT10, COX10, MLH3, SVS1, AIM44, PPT2, ODC1, HHO1, SPC29, MEI5, CAR1, YPL068C, YFS1, SRL4, SVL3, ERG10,
SMA1, SKS1, VTC3, CIP1, CIT3, REC8, SUT2, CMR3, YPR014C, RLF2, ATP20, YPR027C, GLN1, ARO7, YPR071W, TKL1, RRG8, CLB2, CLB5, YLH47, KAR3, ASN1, SUE1, MAY24, TPO3,
TDA6, MMS1, MRP2, MET16, CSA1, DPB2, YPR202W, YPR203W, HED1, CLN3, MTW1, PMT2, CYS3, RFA1, SEN34, KIN3, YAR064W, PHO11, YBL111C, MIX23, SCS22, BOI1, CDC27, YBL081W, KIP1,
IAI11, PSY4, POL12, HEK2, SHE1, YBL029W, FUS3, FMT1, LAA2, ALK2, HTB2, GAL10, CST26, MUM2, YBR062C, ALG14, RFC5, POL30, KHA1, GWT1, TAX4, SCP160, PRY1, PRY3, SMC3,
YBR196C-A, YDR524C-B, YER053C-A, TLC1, YGR035W-A, IMT2, RDN58-2, YHR175W-A, DPI8, LSO1, YKL068W-A, YLR154C-H, YMR001C-A, ITS1-1, YOR293C-A, YOR376W-A, COA2, YPL152W-A, YBR196C-B, YBR072C-A, SNR31, SNR33, SNR43, SNR57, YNCG0030C,
YNCP0018C, ADF1, YDR524W-C, YLR157W-D, RUF21, RDN5-1, YDL007C-A, YEL009C-A, DPM2, YMR008C-A

RNA-seq analysis - TF Over-expression vs WT (indirect evidence; PMID 36930734). Strain S288c. Condition: 6 hours: RNA-seq was performed under sporulation (meiotic induction) conditions. Overnight YPD cultures were diluted to OD600 of 0.1 in YPA (1% yeast extract, 2% peptone, 1% potassium acetate) and grown 16-18 h at 30°C. Cells were then resuspended at OD600 of 0.5 in 1% potassium acetate (Spo medium) supplemented with uracil, histidine, and leucine, and incubated at 26°C. RNA-seq samples were collected at 6 hours post-transfer to Spo medium. Genes positively regulated (861):
SEO1, TIM12, PHO5, YBR096W, YMC2, CYC8, LYS2, MUD1, SLI15, ICS2, IFA38, CDC28, TOS1, SEC66, DTR1, SMP1, YBR184W, MBA1, PCH2, GDT1, MSI1, YBR197C, MCM7, FTH1, MET8,
SWC5, PBP2, ALG7, ARO4, SPO23, DUT1, POP4, DPB3, YBR284W, CTP1, SUL1, PCA1, MAL32, COS2, CHA1, VAC17, HBN1, AGP1, KCC4, LEU2, CDC10, RHB1, ELO2, MATALPHA1, YCR043C,
THR4, TVS1, CSM1, COS7, HXT15, YDL241W, OST4, GCS1, SHS1, DTD1, YDL211C, GGC1, NUS1, YDL177C, MSH5, RGT2, RDI1, PCL2, CYK3, QRI1, DUN1, LUC7, BDF2, UBC9, RAD59,
MCH1, PRP11, PRM7, BSC1, CDC7, YDL012C, APC11, MCD1, RAD57, PSF1, ARO3, KRS1, RSM10, DBF4, RRP1, ILT1, RLI1, PDS1, FIN1, MRX16, MKC7, SDH4, NVJ3, SCC2, HST4,
UME6, PRP42, AMD2, MNN10, BTT1, RKM4, MSW1, RNH202, PHM6, ZIP1, GIC2, PAL1, YPQ2, TRR1, TRP4, PHO92, IAT4, URH1, THI74, APT2, ECM11, SDC1, DIG2, PHO8, PAC11,
SLD5, IZH1, PLM2, SAM2, LPP1, GMC1, GIN4, SPS2, HLR1, CAB1, FIT1, YEL077C, YEL075C, RMD6, DLD3, HXT13, CAN1, GLY1, UTR2, CYC7, RIP1, URA3, GTT3, NPP2, GIM4,
IRC22, MNN1, PMI40, YER010C, SAH1, MEI4, HOM3, FCY2, CEM1, VHR2, ARG56, RNR1, SBH1, MET6, IES5, AIM11, RAD51, RTT105, LSM4, COM2, FTR1, LSM5, OXA1, MYG1, GCG1,
ADK2, TMT1, DMC1, TOG1, YER187W, YER189W, YFL067W, YFL066C, YFL065C, YFL064C, COS4, SNO3, SEC53, FET5, TUB2, GNA1, SMC1, MSH4, DEG1, DCV1, PES4, HIS2, ULI1, ECO1, ERJ5,
KEG1, CNN1, IRC7, COS12, YGL262W, VEL1, ZRT1, HXK2, HFM1, ZIP2, RAI1, DOC1, MTC3, VRG4, SKI8, ARO8, MCM6, EMP24, IME4, MND1, SAE2, BUD13, SOH1, YGK1, SRM1,
YGL081W, MRH4, PUS2, PYC1, DUO1, OLE1, TYW3, YGL039W, YGL034C, HOP2, ERG4, PMA1, ERG26, MCY1, EAT1, YGR016W, YGR035C, CAX4, ACB1, SCM4, YGR050C, VHT1, ART5, TOM20, DBF2,
CLB1, CLB6, ASN2, FHN1, TPO2, RSR1, CYS4, YCH1, ADE3, AMA1, SMI1, YHB1, KEL2, PEX21, SAY1, MES1, SCW4, BIO2, YRF1-3, YHL050C, YHL049C, COS8, ECM34, YHL037C, GOS1,
ECM29, OCA5, RIM4, SPO11, DUR3, ARD1, SPO13, ARG4, MAS2, THR1, NEL1, RPP1, PAN5, SAE3, TRA1, GEP4, COX23, EPT1, YHS7, FUR1, ARP1, SPL2, ARO9, DCD1, SKG6,
SPO12, SPO16, REC104, FMO1, GPI16, SMN1, PHO12, IMD2, YHR218W, YHR219W, YIL177C, YIL165C, NIT1, YIL163C, BNR1, AIM20, MCM10, PAN6, NDC80, TPM2, CSM2, QDR2, MOB1, YIL089W, SER33,
SPO22, HOP1, APQ12, ULP2, IRR1, HIS6, TIR3, SGN1, IST3, PRI1, DSN1, FLO11, DAL1, DCG1, DAL7, LYS1, YIR042C, YJL225C, YJL218W, NUC1, PRP21, ELO1, CDC6, SWE1, SWI3,
KRE9, RFA3, ASG7, CIS3, MRS3, RPE1, YJL118W, ASF1, GZF3, UTP10, IME2, GSM1, MEF2, VTC4, POL31, MET3, RBH2, HUL4, POL32, CYC1, CDC8, CBF1, HAM1, LIA1, IME1,
ILM1, PMT4, DAL5, YJR154W, HXT16, COS5, COS9, SRY1, TRP3, MCD4, RCN1, SDH1, RMA1, PMU1, PRR1, RAD27, SLD2, GFA1, MIF2, SFK1, CSE4, ELM1, PRI2, PHD1, SPC42,
AIM26, PUT3, MET14, YKR005C, PRY2, SPC34, YKR041W, UTH1, YKR045C, MSA2, OMA1, YLL067C, YLL066C, JLP1, YCT1, YLL054C, YLL053C, AQY2, RNP1, RRT7, COX19, YEH1, RTT109, IZH3, UBR2,
YLR036C, MLO50, EMA19, FRS1, BMT6, GAL2, EMP70, RAX2, ALT1, SUL2, GIS3, KIN2, CDC45, CCW12, YLR111W, YLR112W, HOG1, CFT2, USB1, RRN5, PUT1, SPE4, PCD1, RNH203, YLR159W,
SAM1, TOS4, SKG3, MMR1, HCR1, HMX1, PNP1, TUB4, TOP3, YLR236C, YEF3, RED1, PIG1, MCM5, MEC3, ATP14, YLR296W, YLR302C, MET17, SPH1, CDC3, NKP2, TAD3, EST2, REC102,
JIP3, MID2, FKS1, GRX8, ELO3, VID22, CTF3, ATP10, CST9, SEI1, YLR415C, IMD3, DIF1, CAR2, MRPL4, GMC2, HMG2, NBP1, YLR464W, YRF1-4, YML133C, COS3, ERG13, TUB3, PHO84,
BUL2, CAC2, CUE4, ARG81, TUB1, BET5, OGG1, SML1, IMD4, SUR7, CGI121, UNG1, UBX2, GIS4, CDC5, AIM34, SEC59, UBC7, ARG80, CSM3, FET3, ARG7, SOV1, UBX4, PDS5,
CTF18, CTF13, SNO1, SRT1, MED11, YMR122C, PKR1, SAS2, JLP2, REC114, FDO1, NDE1, LDO45, LDO16, SWP1, MME1, MMT1, ICY1, CLN1, ERG2, HFA1, ERG12, GAS3, YHM2, YMR265C,
FCP1, GPI12, RIT1, NGL2, GOT1, LCB1, DYN3, SCW10, FKS3, GAS1, YRF1-6, COS1, SNO2, EGT2, ABH1, DAL82, RFA2, ZIM17, STB1, TOS6, CLA4, RFC3, PCL1, CAF120, BSC4,
YIF1, POL2, PDR16, CNM67, PPN2, MRX7, RTT106, SLZ1, DUG3, KAR1, SWT21, CUZ1, INN1, AAH1, CYB5, INP52, POL1, AVT4, TCB2, PMS1, RNH201, SUN4, COX5A, YIP3, YNL033W,
HHT2, HHF2, KTR5, HDA1, YNL019C, SPO1, PET8, NRM1, URK1, PHO91, SMM1, COQ2, MVD1, YNR048W, BIO5, BIO3, YNR061C, COS10, BDS1, YOL163W, YOL162W, ENB1, HPF1, ZPS1, DCP1,
ARG8, YOL131W, YGK3, MCH4, YOL118C, SKM1, INO4, NDJ1, IZH4, MDM20, MET22, ARG1, YOL036W, SIL1, YOL029C, YAP7, TOS7, ESC8, COQ10, RPB11, YSP3, YOR008C-A, TIR4, AUS1, BUB3,
EXO1, CKA2, CYT1, SGO1, CDC21, RTS2, BUD21, OST2, RGS2, LEU9, ORT1, MRPL23, MPC54, LIP5, BFR1, MRM1, HIS3, DED1, ODC2, ISU2, ABP140, SRL1, FSF1, HEM4, HUA2,
RDL2, MPD1, RAX1, CPA1, BIL1, RRG7, DGK1, SFG1, ALA1, TEA1, YOR342C, YOR343C, MNE1, MEK1, RAD17, GDH1, FRE3, FIT2, FIT3, FDH1, YRF1-7, SAM3, SAM4, ACM1, DIP5,
BBP1, HUT1, CIN2, ALG5, NEW1, LEA1, PUS1, IPL1, RKM1, YIG1, CSM4, ETL1, DDC1, RTT10, CTI6, MLH3, CDC60, AIM44, PRM4, PPT2, ODC1, HHO1, SPC29, MEI5, PEX25,
CAR1, ARL3, YFS1, SRL4, SVL3, ERG10, SMA1, VTC3, HST2, CIP1, CIT3, REC8, RLF2, MCM4, ATP20, YPR027C, HTS1, GLN1, MCM16, ARO7, ROX1, YPR071W, TKL1, DBF20, RRG8,
CLB2, CLB5, YLH47, TOM5, MEP3, KAR3, ASN1, SUE1, URN1, MAY24, MMS1, MET16, CSA1, DPB2, DPM1, YPR195C, YPR202W, YPR203W, HED1, CLN3, YAL037W, MTW1, POP5, PMT2, LDS1,
CYS3, ERP2, ERP1, SWD1, RFA1, SEN34, KIN3, PHO11, YBL113C, YBL111C, MRX3, SCS22, BOI1, ALG3, YBL081W, AST1, KIP1, YBL055C, PSY4, POL12, HEK2, SHE1, MCM2, HAP3, FUS3,
FMT1, SCT1, LAA2, ALK2, HTA2, HTB2, DSF2, HHF1, GAL10, YPK3, CST26, MUM2, YBR062C, ALG14, RDH54, RPG1, MIS1, RFC5, POL30, SRS2, SIP4, ARG3, SCP160, PRY1, SMC3,
PSF2, YPR204W, TYC1, PCC1, LYS20, YDR524C-B, YEL076C, YER053C-A, TLC1, YHR022C-A, RDN58-2, YHR175W-A, LSO1, YKL068W-A, YLR154C-H, YNR075C-A, YPL152W-A, SPO24, YBR012W-A, YBR196C-B, SNR33, SNR53, SNR68, YNCG0030C, YNCP0018C,
YDR524W-C, YLR157W-D, PLS1, RUF21, WIP1, YDL007C-A, YEL009C-A, YER145C-A, YER190C-B, MIN9, YMR008C-A

RNA-seq analysis - TF Over-expression vs WT (indirect evidence; PMID 36930734). Strain S288c. Condition: 8 hours: RNA-seq was performed under sporulation (meiotic induction) conditions. Overnight YPD cultures were diluted to OD600 of 0.1 in YPA (1% yeast extract, 2% peptone, 1% potassium acetate) and grown 16-18 h at 30°C. Cells were then resuspended at OD600 of 0.5 in 1% potassium acetate (Spo medium) supplemented with uracil, histidine, and leucine, and incubated at 26°C. RNA-seq samples were collected at 8 hours post-transfer to Spo medium. Genes negatively regulated (1417):
TDA8, FLO9, PBY1, VPS15, MMS4, FES1, SIF2, RAD16, TKL2, TEF2, TPS1, ATG14, ATG42, IRA1, ARA1, TBS1, SSE2, NPL4, PGI1, TAF5, COS111, SDS24, YBR225W, ROT2, OM14,
THI2, MRPS5, MTC4, RCF3, SHM1, YPT10, SDH8, BIT2, EFM2, UBX7, PPS1, SAF1, APE3, BSD2, MAL33, APA1, KTA1, YCL042W, GLK1, GID7, GFD2, GRX1, MXR2, STE50, YCP4,
ADP1, PGK1, POL4, CWH43, PET18, HSP30, PMP1, BPH1, ARE1, YCR050C, ACL1, CTR86, CPR4, SSK22, SOL2, FUB1, PTC6, SRB8, TRX3, YCR090C, KIN82, HMRA1, GIT1, YCR099C, EMA35,
THI13, HBT1, FMP45, YDL218W, PRR2, CWC2, HEM3, RTN2, RPL35A, PPH22, VMA1, RPL41A, UGX2, SFA1, ATG9, RPO21, SCM3, RPL35B, PPH21, RPL41B, SRF1, CDC53, STF1, YDL129W, CDC48,
YDL124W, ATG20, TRM3, TMA17, UBX3, NDE2, RPS16B, MRK1, MDH3, VAM6, YET3, PEX19, USO1, MBP1, KNH1, GPR1, MRX9, GPD1, GPM2, RPN4, OSH2, SLX5, MED2, NTH1, SNQ2,
ATG31, RPS11A, VPS54, REG1, RAD28, MIX14, PST2, MRH1, YDR034C-A, TPI1, PST1, YOS9, FMP16, TPS2, SED1, VPS41, AFR1, GIS1, SPO71, TMS1, YDR109C, FOB1, ALT2, KIN1, INO2,
YCF1, RGP1, RUB1, DOP1, SAN1, NUM1, CPR1, HSP42, ARG82, UBC1, SND1, CAB5, RAV2, COQ4, UPC2, AHA1, ADR1, CRF1, PCF11, IVY1, COX20, HEM1, TRS23, YDR248C, CTA1,
YDR262W, DIN7, GLO2, PMP3, MTH1, GCN2, RTT103, HRQ1, SSD1, HNT2, PFU1, SUM1, TFB1, PIB1, IPK1, OMS1, SWA2, PEX3, UBX5, SWR1, MSN5, YDR338C, CNL1, GGA1, EAF1,
CDC40, YPR1, XRS2, CTS2, FRQ1, LSM6, SDH6, COI1, ATO3, RVS167, NCB2, PDR15, SIZ1, SYF1, RAD30, ARO80, DYN2, PPZ2, SSN2, RPS17B, RPS18A, PPN1, TSA2, HEH2, PKH3,
UGO1, RPL27B, JIP4, SNF1, PEX29, PKH1, VPS3, ITR1, RPL37B, EMI1, GRX2, EMI2, HSP31, STL1, DSF1, HHY1, PCM1, FRD1, GTA1, YEF1, ANP1, UTR5, ECM10, YEL023C, TIM9,
YEL014C, UBC8, GLC3, VAB2, SEC3, HEM14, BUD25, FAA2, SBH2, CHZ1, YER034W, EDC2, YER039C-A, YEN1, MXR1, ERG28, ACA1, SPO73, PTP3, MRX1, YER079W, YER084W, TSC11, SHC1, PRS2,
AST2, SSA4, SPR6, SLX8, YER121W, SAK1, GLC7, GDI1, COX15, UBP5, SPI1, BUR6, RAD4, DNF1, RPH1, RAD3, BMH1, FMP10, PUG1, AQY3, SWP82, EMP47, RGD2, LAM5, ACT1,
RPL22B, RIM15, HAC1, GYP8, EPL1, BUD27, YFL019C, MDJ1, HSP12, IES1, BLM10, RPN11, CMK1, GSY1, AIP5, FAB1, ROG3, RPL2A, IRC5, SAP155, DUG1, HXK1, PDE1, BRR6, SEC15,
EMC4, VID30, EDC1, BOL2, MIG2, SIP2, YGL204C, YIP4, MDS3, HOS2, CDC55, RPS26A, XRN1, HUR1, PMR1, CUP2, AMS1, NUT1, INO80, YGL149W, SEC27, PCL10, ITC1, GPG1, COQ8,
TOS8, VPS45, PKP2, PRM8, ALG13, PNC1, MIG1, CGR1, ATE1, LEU1, BRP1, PMC1, COG7, RPN14, CDH1, PRP18, STF2, THG1, YGR025W, YGR026W, GSC2, NQM1, RME1, TAM41, FMP48,
MCO32, GID10, ROM1, YGR079W, PIL1, PDC6, CTT1, UTP22, ASK10, MDR1, GTF1, SRB5, SHY1, YGR117C, YGR122W, SYF2, YGR130C, PEX4, CAF130, VPS62, BTN2, SKN1, THI4, ECL1, NAT2,
RPL24B, GPC1, GTO1, CHO2, RTS3, GTR2, CLC1, PEX35, PSD2, RBG2, CBP4, ERG1, PBP1, RNR4, QCR9, UBR1, TDH3, FYV8, YGR201C, PCT1, TDA10, TRX2, YGR210C, ZPR1, RTA1,
RPS0A, CCH1, CRM1, PET54, HSV2, PHB2, SPG1, YGR237C, PFK1, MPC3, CPD1, SOL4, RIE1, ENO1, COQ6, GND2, RAD2, CWC22, YOR1, BGL2, ERV29, PAU13, VMR1, GUT1, WSC4,
OPI1, YHL017W, ETP1, RPL14B, OSH7, STP2, ERG11, SOD2, TDA3, YSC84, SLT2, RRM3, PIH1, MSC7, BCD1, CUP1-1, CUP1-2, CPR2, MED6, VMA22, HTD2, ERG7, QNS1, PPE1, YHR078W,
IRE1, LAM4, KSP1, RTC3, HXT5, PAL2, GRE3, YPT35, TRR2, APE4, IGO2, YCK1, YHR138C, SPS100, YHR140W, RPL42B, PEX28, LAM1, PEX18, SOL3, ENO2, STB5, IKI1, MDM31, NVJ1,
RPS4B, CRG1, YHR210C, IMA3, POT1, GUT2, ESL1, MLP2, TMA108, OM45, RPL16A, KGD1, POG1, QDR1, RPI1, PRM5, NUP159, SDP1, HOS4, COX5B, PFK26, SLM1, XBP1, SGA1, AIM19,
YIL086C, CAB2, RCI37, RNR3, FIS1, EFM4, YRB2, ARC15, YIL059C, RGI2, VHR1, YIL055C, GPP1, RPL34B, MMF1, PCL7, MET30, NOT3, CST6, BCY1, EMA17, YKE4, VID28, MNT3, INP51,
MPH1, AIM21, PAN1, EGH1, VLD1, RPR2, IRC24, HYR1, GTT1, MBB1, UBP12, RPS14B, ATG36, ATP12, ERG20, QCR8, TPK1, YJL163C, JJJ2, FMP33, VPS35, ROQ1, IRC9, YAK1, RPB4,
GLG2, RPS21B, AIM23, URA2, TRK1, SPT10, MTC1, NCA3, MDV1, SET4, SAP185, YJL027C, RNR2, BBC1, TPH3, CYR1, MHO1, TDH2, TES1, RAV1, RAD26, MLO127, SSC1, TAH11, ANB1,
UTR1, RAD7, HIT1, PTK2, MNN14, ARP3, OPI3, MOG1, EAF6, TMH11, FIP1, YJR096W, LIH1, YJR115W, TDA4, JHD2, ENT3, VPS70, RSF2, YJR128W, IML1, DAN4, AAD10, THI11, MCH2,
URA1, UBA1, PTK1, PEX1, MIA40, SDS22, PXA2, FAT3, FAS1, COY1, KKQ8, MRP49, PIR3, KDX1, RPS27A, GPM1, NNR2, MCR1, DBR1, MRP8, SDH3, RCI50, MYO3, RRN3, SSH4,
YKL107W, YKL106C-A, SEG2, YKL102C, YPF1, YKL097C, CWP1, YJU3, YKL091C, STB6, YET1, MNR2, FBA1, TOA2, UGP1, TUL1, GPX1, PRP40, CAP1, BYE1, MET14, OSH6, YPT52, YKR018C, SAP190,
FMP46, TRK2, HFL1, TRM2, GLG1, KTR2, LAS1, CCP1, MET1, SIS2, YKR073C, ECM4, VPS501, TRZ1, PRP16, TGL4, RPL40B, FLO10, GTT2, YLL056C, COF1, YBT1, ATG10, SDH2, VPS13,
YLL032C, FRA1, TPO1, ISA1, HSP104, SSA2, POM33, BPT1, LMO1, SPO75, YLR001C, THI73, SSL1, NSE1, TEN1, BRE2, SMF3, MLH2, TRX1, PDC1, YLR046C, NRS1, XYL2, LAM6, FMP25,
SIC1, EMP46, GEP5, NYV1, ICT1, SEN2, REX3, AHP1, YPS1, DCN1, PDC5, NHA1, SMD3, GID11, STM1, YLR152C, YLR162W, MAS1, SHH4, PUS5, SEC10, APS1, TAG1, IDP2, TFS1,
RPL37A, ATG26, PBA1, COQ9, ATG38, CRR1, CPR6, MSC3, CCC1, ECM22, IRC20, RCK2, SYM1, NDL1, YLR255C, HAP1, HSP60, RPS28B, DCS1, CMG1, ECI1, RPS30A, COQ11, YLR297W, ACO1,
CWC24, PEX30, RPL38, YLR326W, TMA10, RPS25B, YLR345W, CIS1, DIC1, ORM2, LUG1, TAL1, ILV5, ATG33, YLR358C, RPS22B, ARC18, ROM2, FBP1, IKI3, STE23, CCW14, SFP1, BLS1, PUN1,
VPS36, YLR419W, URA4, DCK1, ATG17, TUS1, SEN1, CNA1, SEC39, RPS1A, SIR3, VMA6, RPL6B, SST2, FMP27, YLR460C, YML131W, MSC1, RSC9, YML119W, NAB6, DAT1, COQ5, TSL1, UFO1,
ALO1, YML083C, CFF1, RPL6A, TCB3, COG8, DAK1, ITT1, RPS1B, MFT1, HUG1, CYB2, PRM6, AMD1, SRC1, RPS18B, RPS17A, CVM2, PSP2, PPZ1, GLO1, YML003W, PLB2, YMR007W, PLB1,
ADI1, FMS1, EIS1, CCS1, SUB1, YET2, ARA2, STB2, AAC1, AVO2, ABF2, YMR084W, YMR085W, SEG1, PDL32, YMR090W, AIP1, SNZ1, YMR103C, YPK2, PGM2, YKU80, SPG4, MYO5, HFD1,
EUC1, YMR114C, ASC1, SHH3, ASI1, EPO1, POM152, GID8, GAT2, PSO2, CIN4, YMR141C, RPS16A, YIM1, CVM1, DNF3, PAH1, ALD3, ALD2, DDR48, PAI3, SIP18, ECM5, YMR181C, RGM1,
SSO2, ADD37, RTP1, HSC82, SPG5, GYL1, MRPL24, RPL36A, YMR196W, RAD14, PFK2, YMR206W, ESC1, UBP8, TAF7, RPS10B, PEP5, DFG5, RPL20A, COA6, RKR1, GAD1, HOR7, ROY1, TPS3,
YMR262W, CUE1, URA10, SCS7, ATR2, YKU70, PRC1, LIP1, ATM1, YME2, ADH2, UBP15, GLC8, TGL3, YMR315W, YMR317W, FET4, YMR320W, SNO4, ERR3, PEX6, KRE1, BXI1, RIM21, MSB3,
CUS2, ERG24, MET2, GOR1, SIP3, RTC4, TEX1, RAD50, SUI1, ATG2, YTP1, ELA1, SQS1, ATG4, MGS1, IES2, VID27, YNL208W, SPS19, NNR1, GCR2, YNL195C, YNL194C, YNL193W, CHS1,
RHO5, RPS3, MDG1, YNL165W, YGP1, ASI2, RPC31, MPF1, YNL140C, YNL134C, FYV6, MLS1, YNL115C, YAF9, PHO23, RPS7B, YPT53, YNL092W, NST1, NIS1, APJ1, RPL9B, YDJ1, MTQ1, VAC7,
LAP2, BOP3, FAP1, PBI2, HEF3, IDP3, SIS1, LST8, ATO2, ATG3, ACC1, ABZ1, SOL1, EGO4, MRPS12, ZRG17, MRX15, PUL4, YNR065C, PDR18, MAN2, IMA2, FRE7, GRE2, PEX11,
RIB4, RRP40, RTC1, HRT1, VPS68, RPL25, MDH2, RPS19A, RRI2, SHR5, COQ3, DUF1, ADH1, YOL085C, PHM7, ATG34, ATG19, IRA2, YOL075C, DSC2, SDH5, RIB2, INP54, CRT10, MAM3,
GPD2, THI20, PSH1, DDR2, OPI10, TLG2, IRC10, PHO80, DNL4, SGT2, YOR019W, HSP10, STI1, CIN5, HMS1, AKR2, PEP12, IRC23, VHS3, SGT1, TGL5, TCB1, ECM3, CMR2, RPS7A,
NUP1, INP53, RIO1, GCY1, UBP2, CAT5, BAG7, SPP2, ATG40, PDR5, NFI1, MTR10, PNS1, SEY1, GLN4, DCS2, ALE1, GSP2, YOR186W, ULS1, THI72, RET1, PTP2, AIM41, DSC3,
HER1, MCP1, WTM1, RPL33B, HES1, NAT5, TPO4, FSH3, RDL1, YOR289W, YPK9, RPS10A, MBF1, RPL20B, FAA1, PDR10, REV1, GDS1, CIR2, PIP2, SCP1, ALD4, YOR376W, YOR387C, HSP33,
ERR1, PAU21, ERR2, HSP32, YPL264C, FUM1, RPL36B, GYP5, YPL247C, HSP82, YAR1, FAS2, USV1, GRE1, FMP40, PGC1, TPK2, RPL7B, OXR1, APL5, PRM3, UIP4, TCO89, PPQ1, TRE1,
DAP1, REV3, ATG29, SET6, RPL33A, MKK2, SPP1, GIP3, ISU1, RDS2, RNY1, DBP1, IDI1, GDE1, CQD1, SSE1, ATG21, PNG1, EEB1, SSU1, GLR1, YPL088W, YDC1, RPS9A, YPL080C,
RPL21B, GPI2, GCR1, VPS28, ALD6, KTR6, DIG1, CAM1, SSN3, EGD1, PMA2, MRPS16, RQC2, NCR1, LSP1, ULA1, PDH1, YPR003C, HAL1, ICL2, YPR015C, AGC1, SDD4, ATH1, YOP1,
CSR2, ERV2, IRC16, RPL43A, THP3, ATG11, HOS1, OPY2, YPR078C, GRS2, YPR084W, SUA7, YPR089W, NVJ2, TMH18, YPR099C, RPL11A, FHL1, RGC1, YPR127W, NAT3, RPS23B, MSS18, YPR148C, NCE102,
PIN3, NCA2, CUR1, GPH1, RHO1, YPR172W, GDB1, AQY1, HPA2, COX1, GDH3, BDH2, BDH1, PEX22, ACS1, FLC2, AIM2, BOL1, CYC3, CDC19, FUN19, FRT2, SAW1, PSK1, FUN14,
SSA1, EFB1, VPS8, UIP3, SWH1, SRO77, ECM21, ROX3, RPL32, NUP170, SSA3, UBP13, SAS3, MOH1, RRT1, EDE1, FUI1, YBL029C-A, PEP1, SLA1, ECM15, NTH2, RCR1, UGA2, GRX7,
GAL7, FUR4, POA1, SCO2, OLA1, ETR1, YBR027C, SCO1, TCM62, GIP1, REG2, RFS1, YBR053C, YRO2, MRX18, AKL1, CNM1, NRG2, BAP2, YBR071W, HSP26, SPT7, UBC4, RPL19A, IST2,
MPM1, BNA3, TDH1, UBX6, SDH9, MHP1, IRC18, VPS53, YKR104W, YAR009C, COQ21, YCL012C, YCR024C-B, YDR003W-A, YDR034C-D, YBL005W-B, YDR034C-C, CSH1, YDR316W-B, YDR365W-B, YER160C, YER053C-A, YER138C, YER188C-A, YGR161C-D,
MIN10, YGR027W-B, YGL188C-A, RUF5-2, YGR204C-A, YGR240C-A, YHL009W-B, SNR11, YHR007C-A, YHR050W-A, YIR021W-A, YIL046W-A, YIR018C-A, YJR027W, YJL113W, YJR026W, YLR157C-B, YLR264C-A, DPA10, YLR410W-A, YML045W, YML054C-A, YML039W, YMR045C, YMR105W-A,
GIP2, YMR175W-A, MIN3, CMC4, YMR247W-A, SNR18, EMT2, SLO1, YNL042W-B, YOL103W-B, YOL103W-A, YOL038C-A, MCO10, YOR032W-A, YOR142W-B, YOR142W-A, YOR343W-B, IMT4, YPL257W-B, YPR158C-D, YPL119C-A, YPL060C-A, YBL071C-B, MNC1, 15S_RRNa,
21S_RRNa, SNR24, SNR38, SUF6, SUS1, YDR210C-D, YDR210W-B, YDR261C-D, YDR261W-B, YGR161W-B, YGR174W-A, YJR029W, YLR410W-B, YMR050C, YNL054W-B, YOR192C-B, YOR192C-C, YNCO0029C, YNCG0003C, YNCD0015C, YNCN0015W, YNCD0008W, YNCN0003W, YNCN0009W, YNCD0019C,
YNCG0037W, SCR1, MIN6, YBL100W-B, COX26, MEO1, MIN7, YCL048W-A, CMI8, YIL105W-A, DPC7, YPR145C-A, YPR170W-B, RUF5-1, RDN18-1, YHR054C-B, YHR052C-B

RNA-seq analysis - TF Over-expression vs WT (indirect evidence; PMID 36930734). Strain S288c. Condition: 12 hours: RNA-seq was performed under sporulation (meiotic induction) conditions. Overnight YPD cultures were diluted to OD600 of 0.1 in YPA (1% yeast extract, 2% peptone, 1% potassium acetate) and grown 16-18 h at 30°C. Cells were then resuspended at OD600 of 0.5 in 1% potassium acetate (Spo medium) supplemented with uracil, histidine, and leucine, and incubated at 26°C. RNA-seq samples were collected at 12 hours post-transfer to Spo medium. Genes negatively regulated (1671):
FLO9, PBY1, VPS15, MMS4, FES1, VID24, RAD16, TKL2, TEF2, TPS1, VMA2, ATG14, YBR137W, IRA1, MAK5, ADH5, RTC2, ARA1, TBS1, CNS1, ICS2, EXO5, SSE2, SMY2, ECM31,
RPS6B, YPC1, RPS9B, RPL21A, RIM2, MED8, PGI1, BEM1, COS111, SDS24, PYC2, YBR220C, ROT2, ENP1, MRPS5, TRS20, MTC4, TAE1, SHM1, BIT2, EFM2, UBX7, PPS1, SAF1, APE3,
YBR287W, APM3, PHO89, MAL33, SPB1, APA1, YCL042W, GLK1, GFD2, GRX1, MXR2, STE50, RRP7, HIS4, NFS1, GBP2, YCP4, ADP1, PGK1, POL4, CWH43, HSP30, PMP1, RPS14A, BPH1,
PER1, BUD23, ARE1, YCR050C, ACL1, PWP2, RAD18, CPR4, RSA4, SSK22, SOL2, SRB8, TRX3, HMRA1, GIT1, YCR099C, EMA35, YCR102C, SSB1, HBT1, FMP45, YDL218W, PRR2, NOP6, CWC2,
NHP2, HEM3, RTN2, ACK1, TRM8, RPL35A, PPH22, VMA1, RPL41A, SFA1, NRP1, YDL159W-A, SAS10, NOP14, SCM3, RPL35B, PPH21, RPL41B, SRF1, CDC53, STF1, RPP1B, YDL129W, VCX1, YDL124W,
EXP1, NUP84, TRM3, BUG1, NDE2, RPS16B, RPL13A, RPP1A, MRK1, MDH3, RPL31A, YET3, RPS29B, TSR1, USO1, MBP1, KNH1, GPR1, DBP10, ARP2, MRX9, RTK1, DIA3, GPD1, GPM2,
RPN4, OSH2, SLX5, MED2, NTH1, SNQ2, RPL4B, ATG31, RPS11A, REG1, RAD28, PST2, MRH1, YDR034C-A, TPI1, PST1, YOS9, RPS13, FMP16, TPS2, SED1, VPS41, SLU7, SPO71, TMS1,
TRS85, YDR109C, FOB1, VBA4, TRM1, KIN1, INO2, ARO1, YCF1, RGP1, SAN1, NUM1, CPR1, HOM2, ACL4, TRM82, ARG82, UBC1, ATC1, SND1, RAV2, GCD6, UPC2, AHA1, CRF1,
PCF11, IVY1, COX20, HEM1, YDR248C, YDR249C, CTA1, YAP6, YDR262W, GLO2, MTH1, GCN2, DPP1, RTT103, HRQ1, SSD1, HNT2, PFU1, SUM1, TFB1, PIB1, IPK1, OMS1, SWA2, PEX3,
MSN5, YDR341C, SBE2, CNL1, GGA1, BCP1, CDC40, ESF1, YPR1, XRS2, FRQ1, ARH1, LSM6, COI1, RPP2B, ATO3, EFT2, CIN10, RVS167, UBA2, NCB2, UTP5, SIZ1, RRP17, ERD1,
SYF1, RPL12B, RAD30, ARO80, PPM1, SSN2, RPS17B, ADA2, UTP6, RPS18A, PPN1, NHX1, HEH2, PKH3, UGO1, RPL27B, JIP4, SNF1, PEX29, KRE2, PKH1, ITR1, RPL37B, EMI1, GRX2,
AGE1, RBA50, HSP31, STL1, DSF1, NPR2, HHY1, PCM1, RPL12A, VMA8, RML2, TCA17, FRD1, GTA1, GDA1, YEF1, ANP1, ECM10, TIM9, YEL014C, UBC8, MIT1, VAB2, NUG1, SBH2,
YPT31, YER034W, EDC2, PHM8, YEN1, MXR1, ERG28, ACA1, SPO73, HOM3, RPL34A, HMF1, FCY21, ALD5, RPS24A, PTP3, MRX1, UTP7, YER084W, TSC11, PRS2, RPS8B, SSA4, TMN3, SLX8,
RPL23B, YER121W, GLO3, NSA2, SAK1, RPS26B, GLC7, GDI1, COX15, UBP5, SPI1, RAD4, CHD1, DNF1, BCK2, RPH1, RAD3, BMH1, AGP3, AQY3, SWP82, EMP47, RGD2, LAM5, ACT1,
RPL22B, RIM15, HAC1, GYP8, BUD27, FRS2, HSP12, IES1, BLM10, SPB4, CMK1, GSY1, AIP5, ROG3, RPL2A, IRC5, OSW7, SAP155, KGD4, MNT2, PDE1, GUS1, RTF1, TAD1, MTO1,
SEC15, EMC4, VID30, EDC1, BOL2, CLG1, NCS6, MIG2, SIP2, CHC1, KEX1, YIP4, HOS2, CDC55, RPS26A, TPN1, STR3, XRN1, HUR1, PMR1, CUP2, YRB30, AMS1, NUT1, INO80,
RPL9A, YGL140C, FLC3, SEC27, RPL1B, PCL10, ITC1, CWC23, RPS2, GPG1, PRP43, COQ8, SNF4, YGL114W, NSA1, RPL28, LSG1, TOS8, VPS45, MF(ALPHA)2, MAD1, DBP3, RPL7A, SGF73, PKP2,
SDS23, ERV14, PRM8, DST1, HEM2, PNC1, MIG1, RPL24A, RPL30, CGR1, CKB1, ATE1, LEU1, BRP1, PMC1, RPN14, CDH1, EFM5, STF2, SEC9, DPC29, THG1, YGR025W, YGR026W, RPS25A,
ERV1, GSC2, RPL26B, NQM1, RME1, FMP48, ERG25, ADE6, SPT4, GID10, ROM1, YGR079W, SLX9, RPL11B, PIL1, PDC6, CTT1, UTP22, RRP46, MDR1, SRB5, SHY1, YGR117C, RPS23A, YGR122W,
VSB1, UTP8, SYF2, YGR130C, CAF130, SKN1, THI4, ECL1, NAT2, RPL24B, GPC1, GTO1, CHO2, NSR1, RTS3, TIF4631, GTR2, YGR164W, CLC1, PSD2, RBG2, CBP4, ERG1, PBP1, RNR4,
UBR1, HGH1, TDH3, ELP2, YGR201C, TDA10, TRX2, YGR210C, ZPR1, RTA1, RPS0A, CRM1, PET54, PHB2, PHO81, SPG1, PFK1, CPD1, SOL4, RIE1, ENO1, COQ6, GND2, RAD2, APL6,
SLH1, CAB4, CWC22, BGL2, UPA1, ERV29, PAU13, EFM1, VMR1, RPL8A, GUT1, WSC4, OPI1, APM2, YHL017W, RPS20, ETP1, YHL005C, RPL14B, OSH7, STP2, ERG11, SOD2, TDA3, RPL27A,
YSC84, RPS27B, VMA16, DAP2, SLT2, RRM3, PIH1, MSC7, BCD1, INM1, YHK8, CIC1, CUP1-1, CUP1-2, CPR2, VMA22, RRP3, HTD2, ERG7, OSH3, QNS1, PPE1, YHR078W, IRE1, LAM4,
LRP1, KSP1, SAM35, STE12, RTC3, HXT1, HXT5, PAL2, GRE3, YPT35, TRR2, APE4, ECM14, YCK1, YHR138C, SPS100, YHR140W, RPL42B, IMP3, LAM1, PEX18, SOL3, THP2, ENO2, STB5,
OYE2, IKI1, ERG9, EGD2, MDM31, NVJ1, UTP9, RIX1, RPS4B, SET5, BAT1, CRG1, CSS1, POT1, GUT2, ESL1, RPL40A, TMA108, OM45, RPL16A, POG1, RPI1, PRM5, NUP159, COX5B,
HPM1, PFK26, SLM1, SHQ1, XBP1, BMT5, UTP25, AVT7, AIM19, YIL086C, KTR7, CAB2, AIR1, RPS24B, RNR3, FIS1, EFM4, YRB2, YIL059C, RGI2, VHR1, YIL055C, GPP1, RPL34B, MMF1,
PCL7, DFG10, SYG1, MET30, CBR1, PKP1, NOT3, CST6, CKA1, EMA17, YKE4, RPB3, FAF1, RPL2B, VID28, MNT3, INP51, MPH1, VLD1, IRC24, HYR1, GTT1, YJL206C, UBP12, SOP4,
RPS14B, RPS22A, RPL39, MNN5, ATG36, ATP12, RPL17B, SET2, ERG20, QCR8, HAL5, TPK1, YJL163C, JJJ2, FMP33, HSP150, VPS35, ROQ1, IRC9, YAK1, RPB4, RPS21B, URA2, TRK1, MTC1,
PHO86, NCA3, SET4, SAP185, RNR2, BBC1, TPH3, CYR1, MPP10, MHO1, TDH2, ILV3, RAV1, RAD26, GEF1, SSC1, TAH11, ANB1, UTR1, ISY1, RAD7, PTK2, MNN14, ARP3, NPA3,
OPI3, MOG1, HOC1, BNA2, TMH11, FIP1, RPL43B, YJR096W, JJJ3, SOD1, TDA4, JHD2, RPS5, ENT3, RSF2, YJR128W, MNS1, NMD5, TTI2, MET5, HOM6, HIR3, RPS4A, DAN4, AAD10,
THI11, MCH2, FRE2, URA1, OXP1, SAC1, UBA1, LOS1, PTK1, PEX1, SDS22, FAT3, FAS1, PRS1, RPL17A, COY1, TPO5, SNU114, EBP2, KKQ8, MRP49, TPK3, PIR3, RPS27A, RSM22,
GPM1, NNR2, MCR1, DBR1, LTV1, MRP8, MYO3, RRN3, SSH4, OAC1, KTI12, YKL107W, YKL106C-A, SEG2, UTP11, CWP2, YJU3, YKL091C, RRP14, VMA5, PSG1, STB6, NUP100, YET1, MNR2,
FBA1, TOA2, TMA19, TUL1, TTI1, TCD2, GPX1, PRP40, CAP1, RPL14A, BYE1, MET14, OSH6, YPT52, YKR018C, DBP7, BCH2, SAP190, GAP1, FMP46, TRK2, TRM2, RPS21A, GLG1, KTR2,
LAS1, MET1, SIS2, ECM4, TRZ1, RPF2, NUP133, PRP16, RPL40B, UBP11, BAS1, FLO10, COF1, YBT1, RPL8B, ATG10, SDH2, PRP19, GRC3, RIX7, HSP104, POM33, BPT1, PUF3, PSR1,
DRS1, LMO1, SPO75, YLR001C, THI73, SSL1, TEN1, BRE2, ADE16, RPL15A, RAD5, SMF3, PDC1, RPS0B, IES3, NRS1, ERG3, MNL2, SHM2, RPL22A, MEF1, XYL2, LAM6, RFU1, BUD20,
RPL10, FMP25, BOS1, SIC1, EMP46, XDJ1, GEP5, NYV1, SEN2, REX3, AHP1, YPS1, DCN1, DIP2, ZRT2, PDC5, NHA1, DPH6, SMD3, STM1, YLR152C, MAS1, SHH4, SEC10, RPS31,
APS1, DPH5, IDP2, CBF5, TFS1, RPL37A, EMG1, ATG26, PWP1, ENT2, ATG38, MSC3, UTP13, IFH1, UCC1, ECM22, THI7, VPS34, IRC20, RCK2, SYM1, NDL1, HAP1, RPS28B, DCS1,
YLR287C, RPS30A, COQ11, GCD7, YLR297W, EXG1, ACO1, CWC24, PEX30, RPL38, YLR326W, TMA10, RPS25B, SGD1, RPP0, RPL26A, YLR345W, CIS1, DIC1, ORM2, BUD8, TAL1, ILV5, RPS22B, ARC18,
ROM2, FBP1, IKI3, STE23, CCW14, SFP1, RPL31B, UTP21, VIP1, PUN1, VPS36, CDC73, YLR419W, URA4, DCK1, TUS1, SEN1, IMD3, CNA1, SEC39, RPS1A, SIR3, VMA6, RPL6B, SST2,
MSC1, RSC9, PHO84, GTR1, NAB6, VAN1, DAT1, COQ5, TSL1, UTP14, UFO1, ALO1, YML083C, YML082W, CFF1, HMG1, FPR3, RPL6A, TCB3, COG8, DAK1, ITT1, ERV41, RPS1B, MFT1,
HUG1, CYB2, AMD1, RPS18B, RPS17A, PSP2, PPZ1, SPT5, GLO1, PLB2, YMR007W, PLB1, ADI1, ERG5, YMR027W, EIS1, IMP2, CCS1, SUB1, YET2, ARA2, ERB1, STB2, ADH3, YMR084W,
YMR085W, SEG1, PDL32, YMR090W, AIP1, SNZ1, YMR099C, YMR103C, YPK2, YKU80, SPG4, MYO5, HFD1, EUC1, YMR114C, ASC1, SHH3, ADE17, EPO1, ECM16, POM152, RRB1, GID8, GAT2, PSO2,
CIN4, RPL13B, RPS16A, YIM1, TPP1, CVM1, DNF3, PAH1, ALD3, ALD2, EAR1, DDR48, PAI3, SIP18, ECM5, YMR181C, RGM1, SSO2, SPG5, GYL1, RPL36A, YMR196W, RAD14, PFK2, YMR209C,
ESC1, UBP8, TAF7, RRP5, RPS10B, PEP5, BCH1, DFG5, RPL20A, ZRC1, RKR1, GAD1, HOR7, MLO1, PET111, ROY1, TIF11, CUE1, TMA23, URA10, SCS7, ZDS1, ATR2, YKU70, TDA1,
PRC1, ATM1, ADH2, UBP15, PSE1, NIP1, YMR315W, YMR317W, FET4, YMR320W, SNO4, KRE1, RPS19B, RPL18B, RIM21, CUS2, ERG24, MET2, GOR1, ORC5, SIP3, RTC4, NRD1, SUI1, SLA2,
ATG2, NAR1, LAP3, YTP1, ELA1, URE2, JJJ1, SQS1, POP1, MGS1, IES2, SSB2, YNL208W, RIO2, NNR1, GCR2, YNL195C, YNL193W, RHO5, RPS3, MDG1, RIA1, RPL42A, CBK1, YGP1,
MPF1, YNL140C, SRV2, YNL134C, FYV6, MLS1, YNL115C, NOP15, YAF9, LEU4, PHO23, RPS7B, YPT53, NST1, TOP2, MKT1, RPL16B, RPL9B, MTQ1, NOP2, OCA2, LAP2, BOP3, FAP1, RCM1,
PBI2, HEF3, PYP1, IDP3, SIS1, LST8, HRB1, ATO2, ATG3, ACC1, YNR021W, BUD17, ZNG1, ABZ1, EGO4, ARC35, DBP6, ZRG17, MRX15, NOG2, ESF2, PUL4, YNR065C, YNR068C, MAN2,
AIF1, IMA2, FRE7, GRE2, PEX11, CTR9, RIB4, RRP40, PPM2, RTC1, VPS68, RPL25, MDH2, HRP1, RPS19A, RPL18A, RRI2, COQ3, YPQ1, DUF1, MHF1, ADH1, YOL085C, PHM7, ATG34,
